Fbln1 (MGI:MGI:95487)
Organism: Mus musculus
Type: Gene Ontology causal activity model

Annotated activities:
- Fbln1 acts causally upstream of or within extracellular matrix organization [PMID 18757743]
- Fbln1 has peptidase activator activity; input Adamts1 [PMID 16061471]
- Fbln1 has protein binding; input Acan [PMID 16061471]
- Fbln1 has protein binding; input Adamts1 [PMID 16061471]
Other statements:
- Fbln1 (located in basement membrane (part of metanephros)) [PMID 16061471]